Tecr: innate immunity interactions
Curated in InnateDB. Organism: Mus musculus.

- Eed physically associates with Tecr (physical association). coimmunoprecipitation, stem cell, embryo, PMID 24457600